MNXR199577: reaction in the MetaNetX namespace

Reaction: valinomycin + a terminal thioesterase domain = (D-Hiv-D-Val-L-Lac-L-Val)3-[thioesterase domain]
Mass and charge balanced.
Compounds:
- valinomycin (MNXM1372515; chebi:28545), C54H90N6O18, charge 0, SMILES CC(C)[C@@H]1NC(=O)[C@H](C)OC(=O)[C@@H](C(C)C)NC(=O)[C@@H](C(C)C)OC(=O)[C@H](C(C)C)NC(=O)[C@H](C)OC(=O)[C@@H](C(C)C)NC(=O)[C@@H](C(C)C)OC(=O)[C@H](C(C)C)NC(=O)[C@H](C)OC(=O)[C@@H](C(C)C)NC(=O)[C@@H](C(C)C)OC1=O
- a terminal thioesterase domain (MNXM1563143; metacycM:Thioesterase-Domain), C3H5NO2*2, charge 0, SMILES [*]N[C@@H](CO)C([*])=O
- (D-Hiv-D-Val-L-Lac-L-Val)3-[thioesterase domain] (MNXM1563162; metacycM:Valinomycin-Dodecadepsipeptide-TE-Domain), C57H95N7O20*2, charge 0, SMILES [*]N[C@@H](COC(=O)[C@@H](NC(=O)[C@H](C)OC(=O)[C@H](NC(=O)[C@H](OC(=O)[C@@H](NC(=O)[C@H](C)OC(=O)[C@H](NC(=O)[C@H](OC(=O)[C@@H](NC(=O)[C@H](C)OC(=O)[C@H](NC(=O)[C@H](O)C(C)C)C(C)C)C(C)C)C(C)C)C(C)C)C(C)C)C(C)C)C(C)C)C(C)C)C([*])=O

The same reaction in each source database:
- MetaCyc RXN-22840: (D-Hiv-D-Val-L-Lac-L-Val)3-[thioesterase domain] => valinomycin + a terminal thioesterase domain
